A KEGG ortholog group

[Reactions catalysed]
- UDP-glucose + Amylose <=> UDP + Amylose (R00292)

[Pathways]
- Starch and sucrose metabolism (map00500)
- Metabolic pathways (map01100)
- Biosynthesis of secondary metabolites (map01110)
- PI3K-Akt signaling pathway (map04151)
- AMPK signaling pathway (map04152)
- Insulin signaling pathway (map04910)
- Glucagon signaling pathway (map04922)
- Insulin resistance (map04931)
- Diabetic cardiomyopathy (map05415)

[Modules]
- Glycogen biosynthesis, glucose-1P => glycogen/starch (M00854)

[Diseases]
- Glycogen storage disease (H00069)
- Hepatic glycogen storage disease (H01760)
- Muscle glycogen storage disease (H01762)
- Glycogen storage disease type 0b (H01949)
- Glycogen storage disease type 0a (H01950)

[Functional classification]
- KEGG Orthology (KO) > Brite Hierarchies > Protein families: metabolism > Glycosyltransferases
- Enzymes > 2. Transferases > 2.4  Glycosyltransferases > 2.4.1  Hexosyltransferases > 2.4.1.11  glycogen(starch) synthase
- Glycosyltransferases > Polysaccharide > Storage polysaccharide

The ortholog described above: glycogen synthase
KEGG ortholog K00693
Symbol: GYS
EC: 2.4.1.11

[Genes in model organisms]
- Homo sapiens (human): GYS1, GYS2
- Mus musculus (house mouse): Gys1, Gys2
- Drosophila melanogaster (fruit fly): Glys
- Caenorhabditis elegans (nematode): gsy-1
- Saccharomyces cerevisiae (budding yeast): GSY1, GSY2
- Rattus norvegicus (rat): Gys2, Gys1
- Danio rerio (zebrafish): gys2, gys1

[Cross-references]
- COG: COG0297
- GO: 0004373
- CAZy: GT3

[References]
- Browner MF et al. Human muscle glycogen synthase cDNA sequence: a negatively charged protein with an asymmetric charge distribution. Proc Natl Acad Sci U S A 86:1443-7 (1989) PMID:2493642
- Nuttall FQ et al. Primary structure of human liver glycogen synthase deduced by cDNA cloning. Arch Biochem Biophys 311:443-9 (1994) PMID:8203908
- Roach PJ et al. Glycogen and its metabolism: some new developments and old themes. Biochem J 441:763-87 (2012) doi:10.1042/BJ20111416
